Organism: Yersinia pseudotuberculosis serotype O:1b (strain IP 31758)

Member: Phosphate acyltransferase, gene plsX (YpsIP31758_1575), UniProt A7FH24, EC 2.3.1.274
  a fatty acyl-[ACP] + phosphate = an acyl phosphate + holo-[ACP] [RHEA:42292]
  Location: Cytoplasm
  Evidence for the pathway: by sequence model
Member: Glycerol-3-phosphate acyltransferase, gene plsY (YpsIP31758_0557), UniProt A7FE72, EC 2.3.1.275
  an acyl phosphate + sn-glycerol 3-phosphate = a 1-acyl-sn-glycero-3-phosphate + phosphate [RHEA:34075]
  Location: Cell inner membrane; Multi-pass membrane protein
  Function: Catalyzes the transfer of an acyl group from acyl-phosphate (acyl-PO(4)) to glycerol-3-phosphate (G3P) to form lysophosphatidic acid (LPA). This enzyme utilizes acyl-phosphate as fatty acyl donor, but not acyl-CoA or acyl-ACP.
  Evidence for the pathway: by sequence model

Pathway: phospholipid metabolism (lipid metabolism) in Yersinia pseudotuberculosis serotype O:1b (strain IP 31758).
